TCA cycle (ubiquinol-2) (PW001002)

Organism: Escherichia coli K-12 MG1655
Source: ECMDB

Reactions of these enzymes among the pathway's metabolites
1. Oxoglutaric acid + NAD + Coenzyme A => NADH + Carbon dioxide + Succinyl-CoA; enzyme: 2-oxoglutarate dehydrogenase E1 component (sucA), Dihydrolipoyl dehydrogenase (lpdA), Dihydrolipoyllysine-residue succinyltransferase component of 2-oxoglutarate dehydrogenase complex (sucB)
2. Succinyl-CoA + Adenosine diphosphate + Phosphate + ADP => Adenosine triphosphate + Coenzyme A + Succinic acid; enzyme: Succinyl-CoA ligase [ADP-forming] subunit alpha (sucD), Succinyl-CoA ligase [ADP-forming] subunit beta (sucC)
3. Succinic acid + Ubiquinone-2 => Fumaric acid + Ubiquinol-2; enzyme: Succinate dehydrogenase cytochrome b556 subunit (sdhC), Succinate dehydrogenase flavoprotein subunit (sdhA), Succinate dehydrogenase hydrophobic membrane anchor subunit (sdhD), Succinate dehydrogenase iron-sulfur subunit (sdhB)
4. Fumaric acid + Water => L-Malic acid; enzyme: Fumarate hydratase class I, aerobic (fumA), Fumarate hydratase class I, anaerobic (fumB), Fumarate hydratase class II (fumC)
5. L-Malic acid => Fumaric acid + Water (PMID 22102590); enzyme: Fumarate hydratase class I, aerobic (fumA)
6. L-Malic acid + NAD => Oxalacetic acid + NADH (PMID 22102590); enzyme: Malate dehydrogenase (mdh)
7. Oxalacetic acid + Water + Acetyl-CoA => Citric acid + Coenzyme A + Hydrogen Ion; enzyme: Citrate synthase (gltA)
8. Citric acid <=> cis-Aconitic acid + Water (R01325; PMID 21988831); enzyme: Aconitate hydratase 1 (acnA), Aconitate hydratase 2 (acnB)
9. Water + cis-Aconitic acid <=> Citric acid; enzyme: Aconitate hydratase 1 (acnA), Aconitate hydratase 2 (acnB)
10. cis-Aconitic acid + Water => D-threo-Isocitric acid; enzyme: Aconitate hydratase 1 (acnA), Aconitate hydratase 2 (acnB)
11. D-threo-Isocitric acid + NADP => Carbon dioxide + NADPH + Oxoglutaric acid; enzyme: Isocitrate dehydrogenase [NADP] (icd)
12. L-Malic acid + Quinone => Oxalacetic acid + Hydroquinone; enzyme: Malate:quinone oxidoreductase (mqo)
13. Succinyl-CoA + Adenosine diphosphate + Phosphate => Adenosine triphosphate + Coenzyme A + Succinic acid; enzyme: Succinyl-CoA ligase [ADP-forming] subunit alpha (sucD), Succinyl-CoA ligase [ADP-forming] subunit beta (sucC)

Proteins
2-oxoglutarate dehydrogenase E1 component (sucA, b0726, P0AFG3); Aconitate hydratase 1 (acnA, b1276, P25516); Aconitate hydratase 2 (acnB, b0118, P36683); Citrate synthase (gltA, b0720, P0ABH7); Dihydrolipoyl dehydrogenase (lpdA, b0116, P0A9P0); Dihydrolipoyllysine-residue succinyltransferase component of 2-oxoglutarate dehydrogenase complex (sucB, b0727, P0AFG6); Fumarate hydratase class I, aerobic (fumA, b1612, P0AC33); Fumarate hydratase class I, anaerobic (fumB, b4122, P14407); Fumarate hydratase class II (fumC, b1611, P05042); Isocitrate dehydrogenase [NADP] (icd, b1136, P08200); Malate dehydrogenase (mdh, b3236, P61889); Malate:quinone oxidoreductase (mqo, b2210, P33940); Succinate dehydrogenase cytochrome b556 subunit (sdhC, b0721, P69054); Succinate dehydrogenase flavoprotein subunit (sdhA, b0723, P0AC41); Succinate dehydrogenase hydrophobic membrane anchor subunit (sdhD, b0722, P0AC44); Succinate dehydrogenase iron-sulfur subunit (sdhB, b0724, P07014); Succinyl-CoA ligase [ADP-forming] subunit alpha (sucD, b0729, P0AGE9); Succinyl-CoA ligase [ADP-forming] subunit beta (sucC, b0728, P0A836)

Metabolites
ADP; Acetyl-CoA; Adenosine triphosphate; Carbon dioxide; Citric acid; Coenzyme A; D-threo-Isocitric acid; FAD; Fumaric acid; Hydrogen ion; Hydroquinone; L-Malic acid; NAD; NADH; NADP; NADPH; Oxalacetic acid; Oxoglutaric acid; Phosphate; Quinone; Succinic acid; Succinyl-CoA; Ubiquinol-2; Ubiquinone-2; Water; cis-Aconitic acid; ferroheme b